Relations of Homo sapiens USP17L23 in Comparative Toxicogenomics Database, through Pathway Commons

USP17L23 is affected by 2-palmitoylglycerol [PMID 37199045].